fatty-acid O-methyltransferase
EC 2.1.1.15
Class: Transferases > Transferring one-carbon groups > Methyltransferases
Systematic name: S-adenosyl-L-methionine:fatty-acid O-methyltransferase
Also called: fatty acid methyltransferase; fatty acid O-methyltransferase

Reaction
S-adenosyl-L-methionine + a fatty acid = S-adenosyl-L-homocysteine + a fatty acid methyl ester

Reactions in KEGG
S-Adenosyl-L-methionine + Fatty acid <=> S-Adenosyl-L-homocysteine + Fatty acid methyl ester (R01349)

Substrates
S-adenosyl-L-methionine; fatty acid

Products
S-adenosyl-L-homocysteine; fatty acid methyl ester

Comment
Oleic acid is the most effective fatty acid acceptor.

Orthologs
fatty-acid O-methyltransferase (mtf2, K22545)

History
EC 2.1.1.15 created 1972

References
Akamatsu Y and Law JH. The enzymatic synthesis of fatty acid methyl esters by carboxyl group alkylation. J Biol Chem 245:709-13 (1970) PMID:4984625
